EC 1.14.13.232: 6-methylpretetramide 4-monooxygenase (BRENDA)
Synonyms: OxyE, oxyL
KEGG pathways: Biosynthesis of secondary metabolites; Biosynthesis of type II polyketide products
MetaCyc pathways: tetracycline and oxytetracycline biosynthesis

Wang, P.; Zhang, W.; Zhan, J.; Tang, Y. Identification of oxyE as an ancillary oxygenase during tetracycline biosynthesis (2009), ChemBioChem, 10, 1544-1550.
Organisms: Streptomyces rimosus, Streptomyces rimosus ATCC 10970
Protein: oxyL (Q3S8Q4), oxyE (Q3S8R0) (oxyL (Q3S8Q4): bifunctional enzyme, hydroxylates 6-methylpretetramide at both the C-12a and C-4 positions, i.e. reactions of EC 1.14.13.232 and EC 1.14.1.3.233) [Streptomyces rimosus, Streptomyces rimosus ATCC 10970]
Substrates and products: 6-methylpretetramide + NADPH + H+ + O2 -> 4-hydroxy-6-methylpretetramide + NADP+ + H2O [Streptomyces rimosus, Streptomyces rimosus ATCC 10970]
Cofactors: FAD [Streptomyces rimosus]
Function: physiological function (a gene disruption mutant reveals the complete disappearance of oxytetracycline, with the concomitant appearance of a predominant glycoside metabolite derived from 4-hydroxy-6-methylpretetramid) [Streptomyces rimosus]; physiological function (OxyE plays a nonessential, but important role in oxytetracycline biosynthesis by serving as a efficient C-4 hydroxylase. A gene disruption mutant produces only about 50% of the oxytetracycline found in wild-type, and additionally synthesizes a glycoside derivative of 6-methylpretetramide) [Streptomyces rimosus]
Names used: OxyE [Streptomyces rimosus]; oxyL [Streptomyces rimosus]

Zhang, W.; Watanabe, K.; Cai, X.; Jung, M.; Tang, Y.; Zhan, J. Identifying the minimal enzymes required for anhydrotetracycline biosynthesis (2008), J. Am. Chem. Soc., 130, 6068-6069.
Organisms: Streptomyces rimosus, Streptomyces rimosus ATCC 10970
Protein: oxyL (Q3S8Q4) (bifunctional enzyme, hydroxylates 6-methylpretetramide at both the C-12a and C-4 positions, i.e. reactions of EC 1.14.13.232 and EC 1.14.1.3.233) [Streptomyces rimosus, Streptomyces rimosus ATCC 10970]
Substrates and products: 6-methylpretetramide + NADPH + H+ + O2 -> 4-hydroxy-6-methylpretetramide + NADP+ + H2O [Streptomyces rimosus, Streptomyces rimosus ATCC 10970]
Cofactors: NADPH [Streptomyces rimosus]
Function: physiological function (OxyL is a NADPH-dependent dioxygenase that hydroxylates 6-methylpretetramide at both C12a and C4 positions) [Streptomyces rimosus]
Cloning: expression in Escherichia coli [Streptomyces rimosus]
Names used: oxyL [Streptomyces rimosus]